gardiquimod
Homo sapiens, Comparative Toxicogenomics Database, MeSH C546771

Gardiquimod results in increased expression of mRNA:
- ACSL1, ADAM17, ALCAM, ANGPTL4, ANKRD22, ARHGAP24, BATF, BCAP29, BCL2A1, BCL2L11, BCL2L14, CCL4L1, CCR2, CCR5, CD274, CD38, CD40, CD80, CES1, CFB, CFL2, CMAHP, CMTM8, CPD, CPM, CR2, DNAAF1, EBI3, EHD1, ENPP2, EPOP, ETV3, EXT1, FABP5, FFAR2, FFAR3, FLT1, FLVCR2, FPR2, FRMD3, FXYD6, GADD45B, GCSAM, GPR137B, GRK2, HAMP, HCAR2, HEG1, HERC2P4, HLX, HYCC1, IFI27, IFNA1, IFNA10, IFNA16, IFNA5, IFNG, IFNLR1, IKZF1, IL10, IL12B, IL6, IRF8, ITPKC, KCNN4, KCTD12, L3MBTL3, LAG3, LAIR1, LAMP3, LDLRAD3, LILRA5, LRG1, MAP3K5, MAP3K8, MARCO, MCOLN2, MREG, NABP1, NEK6, NEMP1, NEXN, P2RX7, PAQR8, PDCD1LG2, PIM1, PLAGL2, PLEKHG1, PLOD2, PPP1R17, PTGS2, PTX3, RAB33A, RASSF4, RGS16, RND1, RNF144B, SDC2, SLAMF1, SLAMF7, SLC30A1, SLC4A10, SLCO4A1, SMCO4, SMIM3, SMPDL3A, SOCS1, SOCS2, SOCS3, SORT1, SOS1, SPP1, SUCNR1, TAF4B, TAPBP, TCF7L2, TFRC, TIFA, TIFAB, TLR7, TLR8, TNF, TNIP3, VAV1, VNN2, WDFY1 (PMID 28003376)

Gardiquimod results in decreased expression of mRNA:
- ADK, ASAH1, ASGR2, CD300LF, CD79A, CD79B, CD9, CD93, CDA, CLEC10A, CLEC7A, CYP1B1, DNASE1L1, EEIG2, EPHA4, EREG, FCAR, FUCA1, GAPT, GAS7, GNG7, HEBP1, HLA-DMB, IL13RA1, ITGAX, JAML, KCNE3, KCNJ15, LCK, LPXN, MANBA, MGST1, MPZL3, MS4A6A, NDUFA12, NUP214, PID1, RBP7, RCBTB2, RNF130, TBXAS1, THBS1, TMEM14C, TPRA1, VRK2, YPEL4, ZNF467, ZNRF1 (PMID 28003376)

Gardiquimod results in increased expression of protein:
- CXCL10 (PMID 26682054)
- CXCL8 (PMID 23236439)
- IL6 (PMID 28003376)

Gardiquimod results in increased activity of protein:
- TLR7 (PMID 26682054)

Interactions in context:
- Protein Kinase Inhibitors inhibits the reaction [gardiquimod results in increased expression of ACSL1 mRNA] (PMID 28003376)
- Protein Kinase Inhibitors inhibits the reaction [gardiquimod results in increased expression of ADAM17 mRNA] (PMID 28003376)
- Protein Kinase Inhibitors inhibits the reaction [gardiquimod results in decreased expression of ADK mRNA] (PMID 28003376)
- Protein Kinase Inhibitors inhibits the reaction [gardiquimod results in increased expression of ALCAM mRNA] (PMID 28003376)
- Protein Kinase Inhibitors inhibits the reaction [gardiquimod results in increased expression of ANGPTL4 mRNA] (PMID 28003376)
- Protein Kinase Inhibitors inhibits the reaction [gardiquimod results in increased expression of ANKRD22 mRNA] (PMID 28003376)
- Protein Kinase Inhibitors inhibits the reaction [gardiquimod results in increased expression of ARHGAP24 mRNA] (PMID 28003376)
- Protein Kinase Inhibitors inhibits the reaction [gardiquimod results in decreased expression of ASAH1 mRNA] (PMID 28003376)
- Protein Kinase Inhibitors inhibits the reaction [gardiquimod results in decreased expression of ASGR2 mRNA] (PMID 28003376)
- Protein Kinase Inhibitors inhibits the reaction [gardiquimod results in increased expression of BATF mRNA] (PMID 28003376)
- Protein Kinase Inhibitors inhibits the reaction [gardiquimod results in increased expression of BCAP29 mRNA] (PMID 28003376)
- Protein Kinase Inhibitors inhibits the reaction [gardiquimod results in increased expression of BCL2A1 mRNA] (PMID 28003376)
- Protein Kinase Inhibitors inhibits the reaction [gardiquimod results in increased expression of BCL2L11 mRNA] (PMID 28003376)
- Protein Kinase Inhibitors inhibits the reaction [gardiquimod results in increased expression of BCL2L14 mRNA] (PMID 28003376)
- Protein Kinase Inhibitors inhibits the reaction [gardiquimod results in increased expression of CCL4L1 mRNA] (PMID 28003376)
- Protein Kinase Inhibitors inhibits the reaction [gardiquimod results in increased expression of CCR2 mRNA] (PMID 28003376)
- Protein Kinase Inhibitors inhibits the reaction [gardiquimod results in increased expression of CCR5 mRNA] (PMID 28003376)
- Protein Kinase Inhibitors inhibits the reaction [gardiquimod results in increased expression of CD274 mRNA] (PMID 28003376)
- Protein Kinase Inhibitors inhibits the reaction [gardiquimod results in decreased expression of CD300LF mRNA] (PMID 28003376)
- Protein Kinase Inhibitors inhibits the reaction [gardiquimod results in increased expression of CD38 mRNA] (PMID 28003376)
- Protein Kinase Inhibitors inhibits the reaction [gardiquimod results in increased expression of CD40 mRNA] (PMID 28003376)
- Protein Kinase Inhibitors inhibits the reaction [gardiquimod results in decreased expression of CD79A mRNA] (PMID 28003376)
- Protein Kinase Inhibitors inhibits the reaction [gardiquimod results in decreased expression of CD79B mRNA] (PMID 28003376)
- Protein Kinase Inhibitors inhibits the reaction [gardiquimod results in increased expression of CD80 mRNA] (PMID 28003376)
- Protein Kinase Inhibitors inhibits the reaction [gardiquimod results in decreased expression of CD9 mRNA] (PMID 28003376)
- Protein Kinase Inhibitors inhibits the reaction [gardiquimod results in decreased expression of CD93 mRNA] (PMID 28003376)
- Protein Kinase Inhibitors inhibits the reaction [gardiquimod results in decreased expression of CDA mRNA] (PMID 28003376)
- Protein Kinase Inhibitors inhibits the reaction [gardiquimod results in increased expression of CES1 mRNA] (PMID 28003376)
- Protein Kinase Inhibitors inhibits the reaction [gardiquimod results in increased expression of CFB mRNA] (PMID 28003376)
- Protein Kinase Inhibitors inhibits the reaction [gardiquimod results in increased expression of CFL2 mRNA] (PMID 28003376)
- Protein Kinase Inhibitors inhibits the reaction [gardiquimod results in decreased expression of CLEC10A mRNA] (PMID 28003376)
- Protein Kinase Inhibitors inhibits the reaction [gardiquimod results in decreased expression of CLEC7A mRNA] (PMID 28003376)
- Protein Kinase Inhibitors inhibits the reaction [gardiquimod results in increased expression of CMAH mRNA] (PMID 28003376)
- Protein Kinase Inhibitors inhibits the reaction [gardiquimod results in increased expression of CMTM8 mRNA] (PMID 28003376)
- Protein Kinase Inhibitors inhibits the reaction [gardiquimod results in increased expression of CPD mRNA] (PMID 28003376)
- Protein Kinase Inhibitors inhibits the reaction [gardiquimod results in increased expression of CPM mRNA] (PMID 28003376)
- Protein Kinase Inhibitors inhibits the reaction [gardiquimod results in increased expression of CR2 mRNA] (PMID 28003376)
- bafilomycin A1 inhibits the reaction [gardiquimod results in increased expression of CXCL10 protein] (PMID 26682054)
- Chloroquine inhibits the reaction [gardiquimod results in increased expression of CXCL10 protein] (PMID 26682054)
- Phosphorothioate Oligonucleotides inhibits the reaction [gardiquimod results in increased expression of CXCL10 protein] (PMID 26682054)
- Particulate Matter inhibits the reaction [gardiquimod results in increased expression of CXCL8 protein] (PMID 23236439)
- Vehicle Emissions inhibits the reaction [gardiquimod results in increased expression of CXCL8 protein] (PMID 23236439)
- Protein Kinase Inhibitors inhibits the reaction [gardiquimod results in decreased expression of CYP1B1 mRNA] (PMID 28003376)
- Protein Kinase Inhibitors inhibits the reaction [gardiquimod results in increased expression of DNAAF1 mRNA] (PMID 28003376)
- Protein Kinase Inhibitors inhibits the reaction [gardiquimod results in decreased expression of DNASE1L1 mRNA] (PMID 28003376)
- Protein Kinase Inhibitors inhibits the reaction [gardiquimod results in increased expression of EBI3 mRNA] (PMID 28003376)
- Protein Kinase Inhibitors inhibits the reaction [gardiquimod results in decreased expression of EEIG2 mRNA] (PMID 28003376)
- Protein Kinase Inhibitors inhibits the reaction [gardiquimod results in increased expression of EHD1 mRNA] (PMID 28003376)
- Protein Kinase Inhibitors inhibits the reaction [gardiquimod results in increased expression of ENPP2 mRNA] (PMID 28003376)
- Protein Kinase Inhibitors inhibits the reaction [gardiquimod results in decreased expression of EPHA4 mRNA] (PMID 28003376)
- Protein Kinase Inhibitors inhibits the reaction [gardiquimod results in increased expression of EPOP mRNA] (PMID 28003376)
- Protein Kinase Inhibitors inhibits the reaction [gardiquimod results in decreased expression of EREG mRNA] (PMID 28003376)
- Protein Kinase Inhibitors inhibits the reaction [gardiquimod results in increased expression of ETV3 mRNA] (PMID 28003376)
- Protein Kinase Inhibitors inhibits the reaction [gardiquimod results in increased expression of EXT1 mRNA] (PMID 28003376)
- Protein Kinase Inhibitors inhibits the reaction [gardiquimod results in increased expression of FABP5 mRNA] (PMID 28003376)
- Protein Kinase Inhibitors inhibits the reaction [gardiquimod results in decreased expression of FCAR mRNA] (PMID 28003376)
- Protein Kinase Inhibitors inhibits the reaction [gardiquimod results in increased expression of FFAR2 mRNA] (PMID 28003376)
- Protein Kinase Inhibitors inhibits the reaction [gardiquimod results in increased expression of FFAR3 mRNA] (PMID 28003376)
- Protein Kinase Inhibitors inhibits the reaction [gardiquimod results in increased expression of FLT1 mRNA] (PMID 28003376)
- Protein Kinase Inhibitors inhibits the reaction [gardiquimod results in increased expression of FLVCR2 mRNA] (PMID 28003376)
- Protein Kinase Inhibitors inhibits the reaction [gardiquimod results in increased expression of FPR2 mRNA] (PMID 28003376)
- Protein Kinase Inhibitors inhibits the reaction [gardiquimod results in increased expression of FRMD3 mRNA] (PMID 28003376)
- Protein Kinase Inhibitors inhibits the reaction [gardiquimod results in decreased expression of FUCA1 mRNA] (PMID 28003376)
- Protein Kinase Inhibitors inhibits the reaction [gardiquimod results in increased expression of FXYD6 mRNA] (PMID 28003376)
- Protein Kinase Inhibitors inhibits the reaction [gardiquimod results in increased expression of GADD45B mRNA] (PMID 28003376)
- Protein Kinase Inhibitors inhibits the reaction [gardiquimod results in decreased expression of GAPT mRNA] (PMID 28003376)
- Protein Kinase Inhibitors inhibits the reaction [gardiquimod results in decreased expression of GAS7 mRNA] (PMID 28003376)
- Protein Kinase Inhibitors inhibits the reaction [gardiquimod results in increased expression of GCSAM mRNA] (PMID 28003376)
- Protein Kinase Inhibitors inhibits the reaction [gardiquimod results in decreased expression of GNG7 mRNA] (PMID 28003376)
- Protein Kinase Inhibitors inhibits the reaction [gardiquimod results in increased expression of GPR137B mRNA] (PMID 28003376)
- Protein Kinase Inhibitors inhibits the reaction [gardiquimod results in increased expression of GRK2 mRNA] (PMID 28003376)
- Protein Kinase Inhibitors inhibits the reaction [gardiquimod results in increased expression of HAMP mRNA] (PMID 28003376)
- Protein Kinase Inhibitors inhibits the reaction [gardiquimod results in increased expression of HCAR2 mRNA] (PMID 28003376)
- Protein Kinase Inhibitors inhibits the reaction [gardiquimod results in decreased expression of HEBP1 mRNA] (PMID 28003376)
- Protein Kinase Inhibitors inhibits the reaction [gardiquimod results in increased expression of HEG1 mRNA] (PMID 28003376)
- Protein Kinase Inhibitors inhibits the reaction [gardiquimod results in increased expression of HERC2P4 mRNA] (PMID 28003376)
- Protein Kinase Inhibitors inhibits the reaction [gardiquimod results in decreased expression of HLA-DMB mRNA] (PMID 28003376)
- Protein Kinase Inhibitors inhibits the reaction [gardiquimod results in increased expression of HLX mRNA] (PMID 28003376)
- Protein Kinase Inhibitors inhibits the reaction [gardiquimod results in increased expression of HYCC1 mRNA] (PMID 28003376)
- Protein Kinase Inhibitors inhibits the reaction [gardiquimod results in increased expression of IFI27 mRNA] (PMID 28003376)
- Protein Kinase Inhibitors inhibits the reaction [gardiquimod results in increased expression of IFNA1 mRNA] (PMID 28003376)
- Protein Kinase Inhibitors inhibits the reaction [gardiquimod results in increased expression of IFNA10 mRNA] (PMID 28003376)
- Protein Kinase Inhibitors inhibits the reaction [gardiquimod results in increased expression of IFNA16 mRNA] (PMID 28003376)
- Protein Kinase Inhibitors inhibits the reaction [gardiquimod results in increased expression of IFNA5 mRNA] (PMID 28003376)
- Protein Kinase Inhibitors inhibits the reaction [gardiquimod results in increased expression of IFNG mRNA] (PMID 28003376)
- Protein Kinase Inhibitors inhibits the reaction [gardiquimod results in increased expression of IFNLR1 mRNA] (PMID 28003376)
- Protein Kinase Inhibitors inhibits the reaction [gardiquimod results in increased expression of IKZF1 mRNA] (PMID 28003376)
- Protein Kinase Inhibitors inhibits the reaction [gardiquimod results in increased expression of IL10 mRNA] (PMID 28003376)
- Protein Kinase Inhibitors inhibits the reaction [gardiquimod results in increased expression of IL12B mRNA] (PMID 28003376)
- Protein Kinase Inhibitors inhibits the reaction [gardiquimod results in decreased expression of IL13RA1 mRNA] (PMID 28003376)
- Protein Kinase Inhibitors inhibits the reaction [gardiquimod results in increased expression of IL6 mRNA] (PMID 28003376)
- Protein Kinase Inhibitors inhibits the reaction [gardiquimod results in increased expression of IL6 protein] (PMID 28003376)
- Protein Kinase Inhibitors inhibits the reaction [gardiquimod results in increased expression of IRF8 mRNA] (PMID 28003376)
- Protein Kinase Inhibitors inhibits the reaction [gardiquimod results in decreased expression of ITGAX mRNA] (PMID 28003376)
- Protein Kinase Inhibitors inhibits the reaction [gardiquimod results in increased expression of ITPKC mRNA] (PMID 28003376)
- Protein Kinase Inhibitors inhibits the reaction [gardiquimod results in decreased expression of JAML mRNA] (PMID 28003376)
- Protein Kinase Inhibitors inhibits the reaction [gardiquimod results in decreased expression of KCNE3 mRNA] (PMID 28003376)
- Protein Kinase Inhibitors inhibits the reaction [gardiquimod results in decreased expression of KCNJ15 mRNA] (PMID 28003376)
- Protein Kinase Inhibitors inhibits the reaction [gardiquimod results in increased expression of KCNN4 mRNA] (PMID 28003376)
- Protein Kinase Inhibitors inhibits the reaction [gardiquimod results in increased expression of KCTD12 mRNA] (PMID 28003376)
- Protein Kinase Inhibitors inhibits the reaction [gardiquimod results in increased expression of L3MBTL3 mRNA] (PMID 28003376)
- Protein Kinase Inhibitors inhibits the reaction [gardiquimod results in increased expression of LAG3 mRNA] (PMID 28003376)
- Protein Kinase Inhibitors inhibits the reaction [gardiquimod results in increased expression of LAIR1 mRNA] (PMID 28003376)
- Protein Kinase Inhibitors inhibits the reaction [gardiquimod results in increased expression of LAMP3 mRNA] (PMID 28003376)
- Protein Kinase Inhibitors inhibits the reaction [gardiquimod results in decreased expression of LCK mRNA] (PMID 28003376)
- Protein Kinase Inhibitors inhibits the reaction [gardiquimod results in increased expression of LDLRAD3 mRNA] (PMID 28003376)
- Protein Kinase Inhibitors inhibits the reaction [gardiquimod results in increased expression of LILRA5 mRNA] (PMID 28003376)
- Protein Kinase Inhibitors inhibits the reaction [gardiquimod results in decreased expression of LPXN mRNA] (PMID 28003376)
- Protein Kinase Inhibitors inhibits the reaction [gardiquimod results in increased expression of LRG1 mRNA] (PMID 28003376)
- Protein Kinase Inhibitors inhibits the reaction [gardiquimod results in decreased expression of MANBA mRNA] (PMID 28003376)
- Protein Kinase Inhibitors inhibits the reaction [gardiquimod results in increased expression of MAP3K5 mRNA] (PMID 28003376)
- Protein Kinase Inhibitors inhibits the reaction [gardiquimod results in increased expression of MAP3K8 mRNA] (PMID 28003376)
- Protein Kinase Inhibitors inhibits the reaction [gardiquimod results in increased expression of MARCO mRNA] (PMID 28003376)
- Protein Kinase Inhibitors inhibits the reaction [gardiquimod results in increased expression of MCOLN2 mRNA] (PMID 28003376)
- Protein Kinase Inhibitors inhibits the reaction [gardiquimod results in decreased expression of MGST1 mRNA] (PMID 28003376)
- Protein Kinase Inhibitors inhibits the reaction [gardiquimod results in decreased expression of MPZL3 mRNA] (PMID 28003376)
- Protein Kinase Inhibitors inhibits the reaction [gardiquimod results in increased expression of MREG mRNA] (PMID 28003376)
- Protein Kinase Inhibitors inhibits the reaction [gardiquimod results in decreased expression of MS4A6A mRNA] (PMID 28003376)
- Protein Kinase Inhibitors inhibits the reaction [gardiquimod results in increased expression of NABP1 mRNA] (PMID 28003376)
- Protein Kinase Inhibitors inhibits the reaction [gardiquimod results in decreased expression of NDUFA12 mRNA] (PMID 28003376)
- Protein Kinase Inhibitors inhibits the reaction [gardiquimod results in increased expression of NEK6 mRNA] (PMID 28003376)
- Protein Kinase Inhibitors inhibits the reaction [gardiquimod results in increased expression of NEMP1 mRNA] (PMID 28003376)
- Protein Kinase Inhibitors inhibits the reaction [gardiquimod results in increased expression of NEXN mRNA] (PMID 28003376)
- Protein Kinase Inhibitors inhibits the reaction [gardiquimod results in decreased expression of NUP214 mRNA] (PMID 28003376)
- Protein Kinase Inhibitors inhibits the reaction [gardiquimod results in increased expression of P2RX7 mRNA] (PMID 28003376)
- Protein Kinase Inhibitors inhibits the reaction [gardiquimod results in increased expression of PAQR8 mRNA] (PMID 28003376)
- Protein Kinase Inhibitors inhibits the reaction [gardiquimod results in increased expression of PDCD1LG2 mRNA] (PMID 28003376)
- Protein Kinase Inhibitors inhibits the reaction [gardiquimod results in decreased expression of PID1 mRNA] (PMID 28003376)
- Protein Kinase Inhibitors inhibits the reaction [gardiquimod results in increased expression of PIM1 mRNA] (PMID 28003376)
- Protein Kinase Inhibitors inhibits the reaction [gardiquimod results in increased expression of PLAGL2 mRNA] (PMID 28003376)
- Protein Kinase Inhibitors inhibits the reaction [gardiquimod results in increased expression of PLEKHG1 mRNA] (PMID 28003376)
- Protein Kinase Inhibitors inhibits the reaction [gardiquimod results in increased expression of PLOD2 mRNA] (PMID 28003376)
- Protein Kinase Inhibitors inhibits the reaction [gardiquimod results in increased expression of PPP1R17 mRNA] (PMID 28003376)
- Protein Kinase Inhibitors inhibits the reaction [gardiquimod results in increased expression of PTGS2 mRNA] (PMID 28003376)
- Protein Kinase Inhibitors inhibits the reaction [gardiquimod results in increased expression of PTX3 mRNA] (PMID 28003376)
- Protein Kinase Inhibitors inhibits the reaction [gardiquimod results in increased expression of RAB33A mRNA] (PMID 28003376)
- Protein Kinase Inhibitors inhibits the reaction [gardiquimod results in increased expression of RASSF4 mRNA] (PMID 28003376)
- Protein Kinase Inhibitors inhibits the reaction [gardiquimod results in decreased expression of RBP7 mRNA] (PMID 28003376)
- Protein Kinase Inhibitors inhibits the reaction [gardiquimod results in decreased expression of RCBTB2 mRNA] (PMID 28003376)
- Protein Kinase Inhibitors inhibits the reaction [gardiquimod results in increased expression of RGS16 mRNA] (PMID 28003376)
- Protein Kinase Inhibitors inhibits the reaction [gardiquimod results in increased expression of RND1 mRNA] (PMID 28003376)
- Protein Kinase Inhibitors inhibits the reaction [gardiquimod results in decreased expression of RNF130 mRNA] (PMID 28003376)
- Protein Kinase Inhibitors inhibits the reaction [gardiquimod results in increased expression of RNF144B mRNA] (PMID 28003376)
- Protein Kinase Inhibitors inhibits the reaction [gardiquimod results in increased expression of SDC2 mRNA] (PMID 28003376)
- Protein Kinase Inhibitors inhibits the reaction [gardiquimod results in increased expression of SLAMF1 mRNA] (PMID 28003376)
- Protein Kinase Inhibitors inhibits the reaction [gardiquimod results in increased expression of SLAMF7 mRNA] (PMID 28003376)
- Protein Kinase Inhibitors inhibits the reaction [gardiquimod results in increased expression of SLC30A1 mRNA] (PMID 28003376)
- Protein Kinase Inhibitors inhibits the reaction [gardiquimod results in increased expression of SLC4A10 mRNA] (PMID 28003376)
- Protein Kinase Inhibitors inhibits the reaction [gardiquimod results in increased expression of SLCO4A1 mRNA] (PMID 28003376)
- Protein Kinase Inhibitors inhibits the reaction [gardiquimod results in increased expression of SMCO4 mRNA] (PMID 28003376)
- Protein Kinase Inhibitors inhibits the reaction [gardiquimod results in increased expression of SMIM3 mRNA] (PMID 28003376)
- Protein Kinase Inhibitors inhibits the reaction [gardiquimod results in increased expression of SMPDL3A mRNA] (PMID 28003376)
- Protein Kinase Inhibitors inhibits the reaction [gardiquimod results in increased expression of SOCS1 mRNA] (PMID 28003376)
- Protein Kinase Inhibitors inhibits the reaction [gardiquimod results in increased expression of SOCS2 mRNA] (PMID 28003376)
- Protein Kinase Inhibitors inhibits the reaction [gardiquimod results in increased expression of SOCS3 mRNA] (PMID 28003376)
- Protein Kinase Inhibitors inhibits the reaction [gardiquimod results in increased expression of SORT1 mRNA] (PMID 28003376)
- Protein Kinase Inhibitors inhibits the reaction [gardiquimod results in increased expression of SOS1 mRNA] (PMID 28003376)
- Protein Kinase Inhibitors inhibits the reaction [gardiquimod results in increased expression of SPP1 mRNA] (PMID 28003376)
- Protein Kinase Inhibitors inhibits the reaction [gardiquimod results in increased expression of SUCNR1 mRNA] (PMID 28003376)
- Protein Kinase Inhibitors inhibits the reaction [gardiquimod results in increased expression of TAF4B mRNA] (PMID 28003376)
- Protein Kinase Inhibitors inhibits the reaction [gardiquimod results in increased expression of TAPBP mRNA] (PMID 28003376)
- Protein Kinase Inhibitors inhibits the reaction [gardiquimod results in decreased expression of TBXAS1 mRNA] (PMID 28003376)
- Protein Kinase Inhibitors inhibits the reaction [gardiquimod results in increased expression of TCF7L2 mRNA] (PMID 28003376)
- Protein Kinase Inhibitors inhibits the reaction [gardiquimod results in increased expression of TFRC mRNA] (PMID 28003376)
- Protein Kinase Inhibitors inhibits the reaction [gardiquimod results in decreased expression of THBS1 mRNA] (PMID 28003376)
- Protein Kinase Inhibitors inhibits the reaction [gardiquimod results in increased expression of TIFA mRNA] (PMID 28003376)
- Protein Kinase Inhibitors inhibits the reaction [gardiquimod results in increased expression of TIFAB mRNA] (PMID 28003376)
- Protein Kinase Inhibitors inhibits the reaction [gardiquimod results in increased expression of TLR7 mRNA] (PMID 28003376)
- Protein Kinase Inhibitors inhibits the reaction [gardiquimod results in increased expression of TLR8 mRNA] (PMID 28003376)
- Protein Kinase Inhibitors inhibits the reaction [gardiquimod results in decreased expression of TMEM14C mRNA] (PMID 28003376)
- Protein Kinase Inhibitors inhibits the reaction [gardiquimod results in increased expression of TNF mRNA] (PMID 28003376)
- Protein Kinase Inhibitors inhibits the reaction [gardiquimod results in increased expression of TNIP3 mRNA] (PMID 28003376)
- Protein Kinase Inhibitors inhibits the reaction [gardiquimod results in decreased expression of TPRA1 mRNA] (PMID 28003376)
- Protein Kinase Inhibitors inhibits the reaction [gardiquimod results in increased expression of VAV1 mRNA] (PMID 28003376)
- Protein Kinase Inhibitors inhibits the reaction [gardiquimod results in increased expression of VNN2 mRNA] (PMID 28003376)
- Protein Kinase Inhibitors inhibits the reaction [gardiquimod results in decreased expression of VRK2 mRNA] (PMID 28003376)
- Protein Kinase Inhibitors inhibits the reaction [gardiquimod results in increased expression of WDFY1 mRNA] (PMID 28003376)
- Protein Kinase Inhibitors inhibits the reaction [gardiquimod results in decreased expression of YPEL4 mRNA] (PMID 28003376)
- Protein Kinase Inhibitors inhibits the reaction [gardiquimod results in decreased expression of ZNF467 mRNA] (PMID 28003376)
- Protein Kinase Inhibitors inhibits the reaction [gardiquimod results in decreased expression of ZNRF1 mRNA] (PMID 28003376)

Effects on cell and tissue processes:
- gardiquimod results in increased positive regulation of ERK1 and ERK2 cascade, in Leukocytes, Mononuclear (PMID 28003376)
- Protein Kinase Inhibitors inhibits the reaction [gardiquimod results in increased positive regulation of ERK1 and ERK2 cascade], in Leukocytes, Mononuclear (PMID 28003376)
- bafilomycin A1 inhibits the reaction [gardiquimod results in increased positive regulation of interferon-alpha production], in Blood, Leukocytes, Mononuclear (PMID 26682054)
- Chloroquine inhibits the reaction [gardiquimod results in increased positive regulation of interferon-alpha production], in Blood, Leukocytes, Mononuclear (PMID 26682054)
- gardiquimod results in increased positive regulation of interferon-alpha production, in Leukocytes, Mononuclear (PMID 28003376)
- gardiquimod results in increased positive regulation of interferon-alpha production, in Blood, Leukocytes, Mononuclear (PMID 26682054)
- Phosphorothioate Oligonucleotides inhibits the reaction [gardiquimod results in increased positive regulation of interferon-alpha production], in Blood, Leukocytes, Mononuclear (PMID 26682054)
- Protein Kinase Inhibitors inhibits the reaction [gardiquimod results in increased positive regulation of interferon-alpha production], in Leukocytes, Mononuclear (PMID 28003376)
